Pathway figure: Hypothesized molecular mechanism depicting how SalusinA ameliorates lipid metabolism disorders via regulation of the LKB1/AMPK signaling pathway
Paper: Salusin-α alleviates lipid metabolism disorders via regulation of the downstream lipogenesis genes through the LKB1/AMPK pathway. Jintong Pan, et al. Int J Mol Med. 2024 Sep;54(3). PMC11254102, F9
Text mining of the figure suggests these Homo sapiens genes: STK11, PRKAA1, PRKAA2, PRKAB1, PRKAB2, PRKAG1, PRKAG2, PRKAG3, SLC12A3, TSC1, TESC, TSC2, PIK3CA, PIK3CB, PIK3CD, PIK3CG, PIK3R3, PIK3R4, PIK3R5, PIK3R6, PIK3R1, PIK3R2, AKT1, AKT2, AKT3, FASN, HSD11B1, ALB, APOA1, APOA2, APOE, CLU

Caption: Hypothesized molecular mechanism depicting how Salusin-α ameliorates lipid metabolism disorders via regulation of the LKB1/AMPK signaling pathway. Salusinα was overexpresses or knocked down using lentiviruses. Salusin-α upregulated LKB1 expression and thus activated AMPK, which resulted in a decrease in the downstream SREBP-1c/FASN/ACC levels, thus reducing the severity of NAFLD. AS and NAFLD are causative factors in the deterioration of the other respective disease, and the elevated levels of LDLs in blood vessels leads to an increase in fatty acid content and worsens the degree of NAFLD. Gray arrows indicate the mechanistic process by which lentiviral vectors transport and regulate Salusin-α expression. Red arrows indicate changes in the expression of signaling pathway molecules following overexpression of Salusin-α in HepG2 cells, and green arrows indicate the changes in intravascular lipoprotein during the development of AS. LKB1, liver kinase B1; AMPK, adenosine 5′-monophosphate (AMP)-activated protein kinase; NAFLD, non-alcoholic fatty liver disease; FASN, fatty acid synthase; ACC, acetyl-CoA carboxylase; AS, atherosclerosis; LDL, low density lipoprotein; VLDL, very low-density lipoprotein; HDL, high-density lipoprotein; ROS, reactive oxygen species; SREBP-1c, sterol regulatory element binding protein-1c; ER, endoplasmic reticulum; p-, phosphorylated
